Different epigenetic signaling pathways regulated during TGF-Beta-induced EMT
Epigenetic regulation of epithelial-mesenchymal transition: focusing on hypoxia and TGF-β signaling. Yueh-Te Lin, et al. J Biomed Sci. 2020;27:39. PMC7050137, Fig. 3

Different epigenetic signaling pathways regulated during TGF-β-induced EMT. a The regulation of EMT-Ms (mainly E-cadherin promoter) is shown through different epigenetic regulators. b The regulation of EMT-TFs (mainly Snail and ZEB2 promoters) by TGF-β is shown through different epigenetic regulators. Please notice that only the Smad3-SETDB1 pathway is shown in the repression of Snail promoter, in which SETDB1 expression is repressed by TGF-β. The opposite pathway of Smad3-CBP/p300 association triggered by TGF-β to activate Snail promoter is described in the text but not included in this panel

Automatic matches of the figure's words to Homo sapiens gene names (unchecked): PRMT5, JARID2, HMGA2, EED, CDH1, GAS1, KDM6B, RBBP5, SMAD3, SETDB1, EZH2, ZEB2, HDAC1, DNMT1, ZEB1
